superpathway of menaquinol-8 biosynthesis I

Organism: Escherichia coli K-12 MG1655
Source: EcoCyc 27.1

Identifier: PWY-5838
Synonyms: vitamin K2 biosynthesis I; superpathway of menaquinone-8 biosynthesis I
Pathway class: Menaquinol Biosynthesis
Sub-pathways: demethylmenaquinol-8 biosynthesis I; menaquinol-8 biosynthesis; 2-carboxy-1,4-naphthoquinol biosynthesis; octaprenyl diphosphate biosynthesis
Linked pathways: (2E,6E)-farnesyl diphosphate -> trans, trans-farnesyl diphosphate biosynthesis; chorismate -> chorismate biosynthesis I

Reaction steps:
[2-carboxy-1,4-naphthoquinol biosynthesis]
1. chorismate <=> isochorismate (EC 5.4.4.2; ISOCHORSYN-RXN)
   enzyme: isochorismate synthase, encoded by entC (b0593); cofactors: Mg2+; Km chorismate 7 µM, isochorismate 5 µM, chorismate 14 µM; kcat chorismate 0.67 /s, chorismate 2.88 /s, isochorismate 1.8 /s; evidence: experimental, PMID 2536681, 4928016, 2684979, 2139795, 20079748. Note: The equilibrium constant for the reaction is 0.56, lying towards the side of chorismate [PMID 2139795].
   enzyme: isochorismate synthase, encoded by menF (b2265); cofactors: Mg2+; inhibited by 2-mercaptoethanol, N-ethylmaleimide, L-dithiothreitol; Km chorismate 166.9 µM, chorismate 192 µM, chorismate 195 µM, isochorismate 119 µM; kcat chorismate 0.35 /s, chorismate 1.33 /s; evidence: experimental, PMID 8764478, 9150206, 9795253, 17240978
2. H+ + isochorismate + 2-oxoglutarate => 2-succinyl-5-enolpyruvoyl-6-hydroxy-3-cyclohexene-1-carboxylate + CO2 (EC 2.2.1.9; 2.5.1.64-RXN)
   enzyme: 2-succinyl-5-enolpyruvyl-6-hydroxy-3-cyclohexene-1-carboxylate synthase, encoded by menD (b2264); cofactors: thiamine diphosphate, Mg2+, Mn2+; inhibited by tetrahydrothiamine diphosphate; Km 2-oxoglutarate 2.9 µM, isochorismate 0.08 µM, 2-oxoglutarate 9.9 µM, isochorismate 0.053 µM, 2-oxoglutarate 1.5 µM; kcat 2-oxoglutarate 0.286667 /s, isochorismate 0.336667 /s, isochorismate 0.283333 /s, 2-oxoglutarate 0.075 /s, isochorismate 0.05 /s; evidence: experimental, PMID 7026552, 17760421, 6337125, 21928762, 20199062, 30341164. Note: Association and dissociation constants were measured for thiamine diphosphate (1.3 - 1.39 x 10^-8 M) and oxoglutarate (1.19 - 7.5 x 10^-8 M) [PMID 19703421].
3. 2-succinyl-5-enolpyruvoyl-6-hydroxy-3-cyclohexene-1-carboxylate => (1R,6R)-6-hydroxy-2-succinylcyclohexa-2,4-diene-1-carboxylate + pyruvate (EC 4.2.99.20; RXN-9310)
   enzyme: (1R,6R)-2-succinyl-6-hydroxy-2,4-cyclohexadiene-1-carboxylate synthase, encoded by menH (b2263); Km 2-succinyl-5-enolpyruvoyl-6-hydroxy-3-cyclohexene-1-carboxylate 10.1 µM, 2-succinyl-5-enolpyruvoyl-6-hydroxy-3-cyclohexene-1-carboxylate 19.1 µM, 2-succinyl-5-enolpyruvoyl-6-hydroxy-3-cyclohexene-1-carboxylate 8.3 µM; kcat 2-succinyl-5-enolpyruvoyl-6-hydroxy-3-cyclohexene-1-carboxylate 147 /s, 2-succinyl-5-enolpyruvoyl-6-hydroxy-3-cyclohexene-1-carboxylate 167 /s; evidence: experimental, PMID 18284213. Note: MenH was found to be a very efficient enzyme, with Kcat/KM = 2.0 x 10^7 M^-1s^-1. It does not appear to require the presence of a cofactor or divalent cation for activity [PMID 18284213].
4. (1R,6R)-6-hydroxy-2-succinylcyclohexa-2,4-diene-1-carboxylate => 2-succinylbenzoate + H2O (EC 4.2.1.113; O-SUCCINYLBENZOATE-COA-SYN-RXN)
   enzyme: o-succinylbenzoate synthase, encoded by menC (b2261); cofactors: Mg2+; Km (1R,6R)-6-hydroxy-2-succinylcyclohexa-2,4-diene-1-carboxylate 16 µM; evidence: experimental, PMID 6337125, 10194342, 11403626
5. ATP + 2-succinylbenzoate + coenzyme A => AMP + diphosphate + 4-(2'-carboxyphenyl)-4-oxobutyryl-CoA (EC 6.2.1.26; O-SUCCINYLBENZOATE-COA-LIG-RXN)
   enzyme: o-succinylbenzoate—CoA ligase, encoded by menE (b2260); cofactors: Mg2+; inhibited by diethylpyrocarbonate, Fe2+, Hg2+; Km 2-succinylbenzoate 1 µM, coenzyme A 360 µM, 2-succinylbenzoate 16 µM, ATP 73.5 µM; kcat 2-succinylbenzoate 0.766667 /s; evidence: experimental, PMID 6754698, 8626063, 8955296, 9324253, 26394156
6. H+ + 4-(2'-carboxyphenyl)-4-oxobutyryl-CoA => 1,4-dihydroxy-2-naphthoyl-CoA + H2O (EC 4.1.3.36; NAPHTHOATE-SYN-RXN)
   enzyme: 1,4-dihydroxy-2-naphthoyl-CoA synthase, encoded by menB (b2262); cofactors: hydrogen carbonate; inhibited by nitrate (competitive), 1,4-dihydroxy-2-naphthoyl-CoA (competitive); Km 4-(2'-carboxyphenyl)-4-oxobutyryl-CoA 25.9 µM; kcat 4-(2'-carboxyphenyl)-4-oxobutyryl-CoA 0.062 /s, 4-(2'-carboxyphenyl)-4-oxobutyryl-CoA 620 /s; evidence: experimental, PMID 6117313, 6754698, 1629162, 7045104, 20643650, 21627110, 21830810. Note: Nitrate is a competitive inhibitor with respect to the bicarbonate cofactor [PMID 20643650].  MenB and DHNA-CoA form a tight complex with a dissociation constant of less than 500 nM [PMID 21627110].
7. 1,4-dihydroxy-2-naphthoyl-CoA + H2O => H+ + 2-carboxy-1,4-naphthoquinol + coenzyme A (EC 3.1.2.28; RXN-9311)
   enzyme: 1,4-dihydroxy-2-naphthoyl-CoA hydrolase, encoded by menI (b1686); Km benzoyl-CoA 25 µM, 1-hydroxy-2-naphthoyl-CoA 8 µM, 1,4-dihydroxy-2-naphthoyl-CoA 2.5 µM; kcat benzoyl-CoA 17.7 /s, 1-hydroxy-2-naphthoyl-CoA 14.8 /s, 1,4-dihydroxy-2-naphthoyl-CoA 6.2 /s; evidence: experimental, PMID 23564174, 24992697, 25010423. Note: The enzyme also has significant hydrolytic activity towards other aryl-CoA thioester substrates, but little activity towards acyl-CoA thioesters [PMID 23564174]. The substrate range was further investigated in [PMID 24992697].
[octaprenyl diphosphate biosynthesis]
8. (2E,6E)-farnesyl diphosphate + 5 isopentenyl diphosphate => all-trans-octaprenyl diphosphate + 5 diphosphate (EC 2.5.1.90; RXN-8992)
   enzyme: all-trans-octaprenyl-diphosphate synthase, encoded by ispB (b3187); cofactors: Mg2+; Km isopentenyl diphosphate 4 µM, (2E,6E)-farnesyl diphosphate 1.5 µM; kcat (2E,6E)-farnesyl diphosphate 2 /s; evidence: experimental, PMID 11825609, 3519603. Note: The enzymatic reaction was stated to be irreversible, although this was not experimentally demonstrated [PMID 11825609].
[demethylmenaquinol-8 biosynthesis I]
9. all-trans-octaprenyl diphosphate + 2-carboxy-1,4-naphthoquinol + H+ => demethylmenaquinol-8 + diphosphate + CO2 (EC 2.5.1.74; DMK-RXN)
   enzyme: 1,4-dihydroxy-2-naphthoate octaprenyltransferase, encoded by menA (b3930); cofactors: Mg2+; evidence: experimental, PMID 949474, 9573170
[menaquinol-8 biosynthesis]
10. S-adenosyl-L-methionine + demethylmenaquinol-8 => menaquinol-8 + H+ + S-adenosyl-L-homocysteine (EC 2.1.1.163; ADOMET-DMK-METHYLTRANSFER-RXN)
   enzyme: demethylmenaquinone methyltransferase, encoded by ubiE (b3833); evidence: experimental, PMID 9045837

Genes (11): entC, menF, menD, menH, menC, menE, menB, menI, ispB, menA, ubiE
